Organism: Homo sapiens

Regulation collected from pathway and interaction resources:
Signalling regulators without a cited paper, each acts on [this gene product]: TRIM24 [PhosphoPoint]
AR (Androgen receptor) regulates transcription of [this gene product] [HTRIdb; PMID 20610535]
CTCF (Transcriptional repressor CTCF) regulates transcription of [this gene product] [ENCODE-proximal, HOCOMOCO, JASPAR, PAZAR, DoRothEA confidence C; PMID 21795385]
SMARCA4 (SWI/SNF-related matrix-associated actin-dependent regulator of chromatin subfamily A member 4) regulates transcription of [this gene product] [PAZAR; PMID 19505939]
Binding partners, no direction known: DLG1 [HPRD, Lit-BM-17, SPIKE; PMID 12097473, 24550280, 17145710]; DLG4 [HPRD, Lit-BM-17, SPIKE; PMID 12097473, 17145710]; EEF1A1 [HPRD, SPIKE; PMID 16169070]; MAGI1 [Lit-BM-17, SPIKE; PMID 12097473, 17145710]; STARD13 [HPRD, InnateDB; PMID 14697242]; YWHAE [HINT, IntAct; PMID 35271311, 36931259]; YWHAG [DOMINO, HINT, HPRD, IntAct, SPIKE; PMID 15324660, 17353931, 33961781, 35271311, 36931259, 17145710]

Intercellular roles and location: intracellular

Target: KIF1B
Identifier: O60333
Protein name: Kinesin-like protein KIF1B